Tmem168: innate immunity interactions
Curated in InnateDB. Organism: Mus musculus.

- Tmem168 interacts with Irf8 (physical association; Tmem168 dna). chromatin immunoprecipitation array, macrophage, ascites, PMID 21731497